ERBB2-ERBB4 signaling pathway 1 (Mouse)
Organism: Mus musculus
Type: Gene Ontology causal activity model
Sourced from: gomodel:R-HSA-1227986

Steps, upstream to downstream:
1. receptor ligand activity, enabled by Hbegf [direct assay, mutant phenotype: PMID 12621152]
   occurs in: extracellular region [PMID 12621152]
   part of: ERBB2-ERBB4 signaling pathway [PMID 12621152]
   directly positively regulates (+) step 2 (Erbb4 epidermal growth factor receptor activity) [direct assay: PMID 12621152]

2. epidermal growth factor receptor activity, enabled by Erbb4 [genetic interaction: PMID 12621152]
   occurs in: plasma membrane [PMID 12621152]
   part of: ERBB2-ERBB4 signaling pathway [PMID 12621152]
   directly positively regulates (+) step 3 (Erbb2 protein tyrosine kinase activity) [direct assay, genetic interaction: PMID 12621152]

3. protein tyrosine kinase activity, enabled by Erbb2 [genetic interaction: PMID 12621152]
   occurs in: plasma membrane [PMID 12621152]
   part of: ERBB2-ERBB4 signaling pathway [PMID 12621152]

Gene products: Erbb2, Erbb4, Hbegf